Dysregulation of Ca2+ and redox signalling in Alzheimer's disease (AD)
Vitamin D, reactive oxygen species and calcium signalling in ageing and disease. Michael J. Berridge. Philos Trans R Soc Lond B Biol Sci. 2016 Aug 5;371(1700):20150434. PMC4938033, F4

Dysregulation of Ca2+ and redox signalling in Alzheimer's disease (AD). The calcium hypothesis of AD suggests that the formation of Aβ oligomers brings about an overall increase in Ca2+signalling that results in a permanent elevation in the resting level of Ca2+ to 300 nM that then erases memories soon after they are formed by activating calcineurin (CaN) inducing long-term depression (LTD). An elevation of Ca2+ sets up a positive feedback loop by acting to stimulate the hydrolysis of the amyloid precursor protein (APP) to generate the Aβ oligomers that bind to the cellular prion protein (PrPC) that then activates the InsP3/Ca2+signalling pathway. Vitamin D reduces the risk of AD by acting to maintain Ca2+ and redox signalling at their normal low resting levels.
